Curated chemical-gene interactions, Comparative Toxicogenomics Database
Organism: Homo sapiens

The compound results in increased expression of mRNA:
- CFL1, HSPB1, SOD1 (PMID 21469165)

The compound results in increased expression of protein:
- CFL1 (PMID 21469165)

The compound results in decreased expression of protein:
- SOD1 (PMID 21469165)

Interactions in context:
- the compound results in decreased expression of and affects the localization of HSPB1 protein (PMID 21469165)
- the compound results in increased expression of and results in increased secretion of IL1A protein (PMID 21469165)

Effects on cell and tissue processes:
- the compound results in increased positive regulation of protein import into nucleus, in Foreskin, Skin, Keratinocytes, Cells, Cultured (PMID 21469165)
- [the compound results in increased positive regulation of protein import into nucleus] which affects the localization of HSPB1 protein, in Foreskin, Skin, Keratinocytes, Cells, Cultured (PMID 21469165)

Compound: potassium hydroxide (MeSH C029943)
